EC 3.6.3.19: maltose-transporting ATPase (BRENDA)
Reaction: ATP + H2O + maltose/out = ADP + phosphate + maltose/in
Class: Hydrolases > Acting on acid anhydrides > Acting on acid anhydrides to catalyse transmembrane movement of substances
Synonyms: Cg2463, GlvC, MalE, MalF, MalFGK2, MalK, MalP, MalT, maltose ABC transporter, maltose ABC transporter MALFGK2-E, maltose ATP binding cassette transporter, maltose ATP-binding cassette importer, maltose ATP-binding cassette transporter, maltose importer, maltose transporter, maltose transporter ATPase, maltose transporter MalFGK2, maltose-specific enzyme IICB, More, MuSK